Regulated entity: BAG3
Type: protein
Organism: Homo sapiens
Identifier: O95817
Protein name: BAG family molecular chaperone regulator 3

Curated causal relations that act on it:
ERK1/2 (protein family: MAPK3, MAPK1) up-regulates the activity of BAG3 by phosphorylation at Thr285 (GSPARSStPLHSPSP), Ser289 (RSSTPLHsPSPIRVH).
  Evidence (PMID 27659916; Homo sapiens, A-172 cell): ERK-dependent phosphorylation of BIS following H2O2 treatment.

PRKCD (Protein kinase C delta type) up-regulates BAG3 by phosphorylation at Ser187 (SSSSSSAsLPSSGRS).
  Evidence (PMID 23108398; Homo sapiens): Pkc_-mediated phosphorylation of bag3 at ser187 site induces epithelial-mesenchymal transition and enhances invasiveness in thyroid cancer fro cells. we showed that bag3 was implicated in epithelial-mesenchymal transition (emt) procedure, and phosphorylation state at ser187 site had a critical role in emt regulation by bag3.

DNMT1 (DNA (cytosine-5)-methyltransferase 1) increases the expression of BAG3 by transcriptional regulation (indirect).
  Evidence (PMID 18413740; Homo sapiens, HCT-116 cell): In contrast, an increase in BAG-1, BAG-3, and BAG-4 gene expression was observed in HCT116 cells overexpressing either DNMT1 (DNMT1+) or DNMT3B (DNMT3B+)

DNMT3B (DNA (cytosine-5)-methyltransferase 3B) increases the expression of BAG3 by transcriptional regulation (indirect).
  Evidence (PMID 18413740; Homo sapiens, HCT-116 cell): In contrast, an increase in BAG-1, BAG-3, and BAG-4 gene expression was observed in HCT116 cells overexpressing either DNMT1 (DNMT1+) or DNMT3B (DNMT3B+)

FBXO22 (F-box only protein 22) destabilizes BAG3 by binding.
  Evidence (PMID 34215846; Homo sapiens, HEK-293T cell): We further demonstrated BAG3, a HSP70 co-chaperone, is a bona fide substrate of SCFFBXO22. FBXO22 mediates BAG3 ubiquitination and degradation that requires ERK-dependent BAG3 phosphorylation at S377.

CDK5 (Cyclin-dependent kinase 5) destabilizes BAG3 by phosphorylation at Ser291 (STPLHSPsPIRVHTV).
  Evidence (PMID 31955914; Homo sapiens, HEK-293T cell): CDK5-mediated phosphorylation on S297 promotes BAG3 degradation.

MAPK3 (Mitogen-activated protein kinase 3) destabilizes BAG3 by phosphorylation at Ser377 (PVPCPPPsPGPSAVP).
  Evidence (PMID 34215846; Homo sapiens, HEK-293T cell): We further demonstrated BAG3, a HSP70 co-chaperone, is a bona fide substrate of SCFFBXO22. FBXO22 mediates BAG3 ubiquitination and degradation that requires ERK-dependent BAG3 phosphorylation at S377.

Cullin 1-RBX1-Skp1 (complex: RBX1, SKP1, CUL1) destabilizes BAG3 by ubiquitination.
  Evidence (PMID 34215846; Homo sapiens, HEK-293T cell): We further demonstrated BAG3, a HSP70 co-chaperone, is a bona fide substrate of SCFFBXO22. FBXO22 mediates BAG3 ubiquitination and degradation that requires ERK-dependent BAG3 phosphorylation at S377.